Pathway: glycogen biosynthesis
Organism: Nitratidesulfovibrio vulgaris (strain DP4) (Desulfovibrio vulgaris)

Class: Glycan biosynthesis

Member: Glycogen synthase, gene glgA (Dvul_0998), UniProt A1VC53, EC 2.4.1.21
  [(1->4)-alpha-D-glucosyl](n) + ADP-alpha-D-glucose = [(1->4)-alpha-D-glucosyl](n+1) + ADP + H(+) [RHEA:18189]
  Function: Synthesizes alpha-1,4-glucan chains using ADP-glucose.
  Evidence for the pathway: by sequence model
Member: 1,4-alpha-glucan branching enzyme GlgB, gene glgB (Dvul_0999), UniProt A1VC54, EC 2.4.1.18
  Transfers a segment of a (1->4)-alpha-D-glucan chain to a primary hydroxy group in a similar glucan chain.
  Evidence for the pathway: by sequence model
